EC 2.4.1.23: sphingosine beta-galactosyltransferase (BRENDA)
Synonyms: galactosyl-sphingosine transferase, galactosyltransferase, uridine diphosphogalactose-sphingosine beta-, psychosine-UDP galactosyltransferase, psychosine-uridine diphosphate galactosyltransferase, UDPgalactose:sphingosine O-galactosyl transferase, uridine diphosphogalactose-sphingosine beta-galactosyltransferase
KEGG pathways: Sphingolipid metabolism

Cleland, W.W.; Kennedy, E.P. The enzymatic synthesis of psychosine (1960), J. Biol. Chem., 235, 45-51.
Organisms: Cavia porcellus, Rattus norvegicus
Substrates and products: UDPgalactose + D-1,3,4-trihydroxy-2-aminooctadecane -> ? (weak activity) [Cavia porcellus]; UDPgalactose + DL-1-hydroxy-2-amino-octadecane -> ? [Rattus norvegicus]; UDPgalactose + DL-1-hydroxy-2-amino-octadecane -> ? (weak activity) [Cavia porcellus]; UDPgalactose + DL-erythro-1,3-dihydroxy-2-amino-4-cis-octadecene -> ? [Rattus norvegicus]; UDPgalactose + DL-erythro-1,3-dihydroxy-2-amino-4-cis-octadecene -> ? (weak activity) [Cavia porcellus]; UDPgalactose + DL-erythro-1,3-dihydroxy-2-amino-4-heptadecyne -> ? (weak activity) [Cavia porcellus]; UDPgalactose + DL-erythro-trans-sphingosine -> UDP + psychosine (maximal activity) [Rattus norvegicus]; UDPgalactose + DL-erythro-trans-sphingosine -> UDP + psychosine (maximal activity; product: i. e. galactosylsphingosine) [Cavia porcellus]; UDPgalactose + DL-erythro-trans-sphingosine -> UDP + psychosine (basic structure for the acceptor seems to be a 1-hydroxy-2-amino hydrocarbon of about 18 carbon atoms) [Rattus norvegicus]; UDPgalactose + DL-erythro-trans-sphingosine -> UDP + psychosine (basic structure for the acceptor seems to be a 1-hydroxy-2-amino hydrocarbon of about 18 carbon atoms; product: i. e. galactosylsphingosine) [Cavia porcellus]; UDPgalactose + DL-threo-1,3-dihydroxy-2-amino-4-cis-octadecene -> ? (weak activity) [Cavia porcellus]; UDPgalactose + DL-threo-1,3-dihydroxy-2-amino-4-octadecyne -> ? [Rattus norvegicus]; UDPgalactose + DL-threo-1,3-dihydroxy-2-amino-4-octadecyne -> ? (weak activity) [Cavia porcellus]; UDPgalactose + DL-threo-1,3-dihydroxy-2-amino-4-trans-heptadecene -> ? (weak activity) [Cavia porcellus]; UDPgalactose + DL-threo-1,3-dihydroxy-2-amino-4-trans-nonadecene -> ? (weak activity) [Cavia porcellus]; UDPgalactose + DL-threo-1,3-dihydroxy-2-amino-4-trans-octadecene -> ? (weak activity) [Cavia porcellus]; UDPgalactose + DL-threo-1,3-dihydroxy-2-aminooctadecane -> ? (weak activity) [Cavia porcellus]; UDPgalactose + N-acetyl-DL-threo-trans-sphingosine -> UDP + N-acetylpsychosine [Cavia porcellus]
Metals and ions: Mg2+ (2-8 mM, stimulation) [Cavia porcellus]; Mn2+ (2-3 mM, slight stimulation) [Cavia porcellus]
Activators (+): Tween-20 (4 mg/ml, highest activity with DL-erythro-trans-sphingosine, solubilizing effect) [Cavia porcellus, Rattus norvegicus]
KM: 0.25 mM for UDPgalactose [Cavia porcellus]
Localisation: microsome [Cavia porcellus, Rattus norvegicus]
Source tissue: brain [Cavia porcellus, Rattus norvegicus]
pH optimum: 8.4 [Cavia porcellus]
pH range: 7-9 (70% of maximal activity at pH 7, 85% of maximal activity at pH 9.0) [Cavia porcellus]
Temperature optimum: 37 °C (assay at) [Cavia porcellus, Rattus norvegicus]
Storage: lyophilized powder is indefinitely stable in the deep-frozen [Cavia porcellus, Rattus norvegicus]
Purification: partial [Cavia porcellus, Rattus norvegicus]

Neskovic, N.M.; Sarlieve, L.L.; Mandel, P. Subcellular and submicrosomal distribution of glycolipid-synthesizing transferases in young rat brain (1973), J. Neurochem., 20, 1419-1430.
Organisms: Rattus norvegicus
Localisation: microsome
Source tissue: brain (myelin)

Mitsuo, K.; Kobayashi, T.; Shinnoh, N.; Goto, I. Biosynthesis of galactosylsphingosine (psychosine) in the twitcher mouse (1989), Neurochem. Res., 14, 899-903.
Organisms: Mus musculus
Protein: normal and twitcher mice
Specific activity: activity in central nervous tissue increases with age, maximal activity at 25 postnatal days
Source tissue: brain stem (highest activity together with spinal cord); cerebrum; kidney; liver; spinal cord (highest activity together with brainstem)